Regulon: LexA regulon
Species: Streptomyces avermitilis MA-4680
Database: RegPrecise 3
Biological process: SOS response
Effector: DNA damage
Regulator family: LexA
Regulator locus tag: SAV_2463
Regulog: LexA - Streptomycetaceae
Regulator type: Transcription factor
Regulation mode: repressor
Size: 8 genes in 6 operons
Method: comparative genomics reconstruction; positions are relative to the first gene's start codon

Regulated operons:
Operon uvrA
  Site: TCGAATGCGCGTGCTA at -166 (score 4.8)
  uvrA (SAV_6286): Excinuclease ABC, subunit A
Operon lexA
  Site: TCGAACGTGTGTTTGG at -75 (score 4.8)
  lexA (SAV_2463): SOS-response repressor and protease LexA (EC 3.4.21.88)
Operon recA-recX
  Site: TCGAACATCCATTCTT at -178 (score 4)
  recA (SAV_2492): Recombinase A
  recX (SAV_2491): Regulatory protein RecX
Operon alkB
  Site: TAGAACAGATCTTCGA at -37 (score 4.1)
  alkB (SAV_1131): DNA repair system specific for alkylated DNA
Operon gyrB
  Site: TCGAACGCTCGTACGA at -151 (score 4.7)
  gyrB (SAV_2442): Topoisomerase IV, subunit B (EC 5.99.1.-)
Operon dnaE2-dinP
  Sites: TCGTACAGCAGTTCGA at -106 (score 3.9); TTGAACAGATGTTCGA at -62 (score 4.6)
  dnaE2 (SAV_6555): DNA polymerase III alpha subunit (EC 2.7.7.7)
  dinP (SAV_6556): DNA polymerase IV (EC 2.7.7.7)
